A KEGG ortholog group

Diseases:
* Spinocerebellar ataxia (SCA) (H00063)

Functional classification:
* KEGG Orthology (KO) > Not Included in Pathway or Brite > Unclassified: signaling and cellular processes > Signaling proteins

The ortholog described above: neuronal pentraxin
KEGG ortholog K25709
Symbol: NPTX

Genes in model organisms:
* Homo sapiens (human): NPTX1, NPTX2
* Mus musculus (house mouse): Nptx1, Nptx2
* Rattus norvegicus (rat): Nptx1, Nptx2
* Danio rerio (zebrafish): nptx1l, nptx2a, nptx2b, si:dkey-14o18.2, si:dkey-283b15.2

References:
* Schlimgen AK et al. Neuronal pentraxin, a secreted protein with homology to acute phase proteins of the immune system. Neuron 14:519-26 (1995) PMID:7695898
* Hsu YC and Perin MS. Human neuronal pentraxin II (NPTX2): conservation, genomic structure, and chromosomal localization. Genomics 28:220-7 (1995) PMID:8530029
